Pathway figure: Regulatory control of the Na–Cl co-transporter NCC and its therapeutic potential for hypertension
Paper: Regulatory control of the Na–Cl co-transporter NCC and its therapeutic potential for hypertension. Nur Farah Meor Azlan, et al. Acta Pharm Sin B. 2021 May;11(5):1117-1128. PMC8144889, F3
Automatic matches of the figure's words to Homo sapiens gene names (unchecked): OSR1, NHS, KLHL3, CUL3, WNK1

Caption: Summary of therapeutic strategies to target the NCC via its regulatory pathway. Over activation of the Na+–Cl– co-transporter (NCC) leads to salt retention and hypertension. The CUL3/KLHL3–WNK–SPAK/OSR1 regulatory pathway of NCC (black arrows) presents 6 points of interventions. Red arrows represent the therapeutic inhibition of 1) NCC, 2) WNK, 3) SPAK, 4) MO25, and 5) WNK–SPAK/OSR1 interactions which would all suppress NCC activation. The green arrow represents 6) the stabilisation of CUL3/KLHL3 interactions which would increase degradation of WNK and thus suppress NCC activation by the WNK–SPAK/OSR1 pathway. Glycosylation of the NCC is critical for the function and trafficking of NCC to the plasma membrane and thus (7) impairment of glycosylation could also suppress NCC activity and potentially be therapeutic.
